Nutrient Scarcity in a New Defined Medium Reveals Metabolic Resistance to Antibiotics in the Fish Pathogen Piscirickettsia salmonis
Nutrient Scarcity in a New Defined Medium Reveals Metabolic Resistance to Antibiotics in the Fish Pathogen Piscirickettsia salmonis. Javiera Ortiz-Severín, et al. Front Microbiol. 2021;12:734239. PMC8542936, F10

Downregulation of central metabolic pathways in P. salmonis in CMMAB medium. Genes differentially expressed between P. salmonis grown in the CMMAB medium without amp and the Austral-SRS medium were mapped to the TCA cycle, pentose phosphate pathway, nucleotide, and amino acid metabolism using the genome-scale model iPS584. Expression levels are shown as log2 fold-change values; downregulated genes are in green and upregulated genes are in red.
